Hennekam lymphangiectasia-lymphedema syndrome
KEGG disease H02169
Category: Congenital malformation

Hennekam lymphangiectasia-lymphedema syndrome (HKLLS) is characterized by congenital lymphedema, lymphangiectasia, unusual facial morphology, and variable intellectual disabilities. Mutations in CCBE1, an extracellular matrix protein essential for the development of the lymphatic vasculature, have been found responsible for the syndrome. As a second cause for HKLLS, the mutations in FAT4 have been described.

Genes
* (HKLLS1) CCBE1 (collagen and calcium binding EGF domains 1)
* (HKLLS2) FAT4 (FAT atypical cadherin 4)
* (HKLLS3) ADAMTS3 (ADAM metallopeptidase with thrombospondin type 1 motif 3)

Pathways
* Hippo signaling pathway - multiple species (hsa04392)

Classification
* Human diseases in ICD-11 classification > 11 Diseases of the circulatory system > Disorders of lymphatic vessels or lymph nodes > BD93  Lymphoedema

Cross-references
* ICD-11: BD93.0
* MeSH: C537255
* OMIM: 235510 616006 618154

References
* Alders M et al. Mutations in CCBE1 cause generalized lymph vessel dysplasia in humans. Nat Genet 41:1272-4 (2009) PMID:19935664 [CCBE1]
* Alders M et al. Hennekam syndrome can be caused by FAT4 mutations and be allelic to Van Maldergem syndrome. Hum Genet 133:1161-7 (2014) PMID:24913602 [FAT4]
* Brouillard P et al. Loss of ADAMTS3 activity causes Hennekam lymphangiectasia-lymphedema syndrome 3. Hum Mol Genet 26:4095-4104 (2017) PMID:28985353 [ADAMTS3]
